A drug group

## Class
* Gastrointestinal agent
* DG01705  Anoretic
* DG01704  Phenethylamine anorexic

The drug group described above: Fenproporex
KEGG drug group DG01536

## Members
* D07947  Fenproporex (INN)
* D07948  Fenproporex hydrochloride
